3,4-dihydrocoumarin
Mus musculus, Comparative Toxicogenomics Database, MeSH C026308

3,4-dihydrocoumarin results in decreased expression of mRNA:
- Dnaja2, Ephx1, Hsp90ab1, Kap, Oat, Pck1, Prdx3, Psmb8, Ptpmt1, Rbp4, Sod1, Timp2, Tubb5 (PMID 22016648)

3,4-dihydrocoumarin results in increased expression of mRNA:
- Egf, Hsd17b4, Hspa1a, Prdx1 (PMID 22016648)

3,4-dihydrocoumarin affects the expression of mRNA:
- Ddit3 (PMID 22016648)
